Linking Transcriptional Changes over Time in Stimulated Dendritic Cells to Identify Gene Networks Activated during the Innate Immune Response
Linking Transcriptional Changes over Time in Stimulated Dendritic Cells to Identify Gene Networks Activated during the Innate Immune Response. Ashwini Patil, et al. PLoS Comput Biol. 2013 Nov;9(11):e1003323. PMC3820512, F5

Genes predicted to be part of the optimal sub-network in either the MyD88-knockout or the TRIF-knockout samples. A. Sub-network associated with Git1 which has the highest flow in the MyD88-knockout sample. B.Cry1, a component of the circadian complex and its associated network. C. A sub-network identified for the TRIF-knockout DCs showing the role of MyD88, Nfκb, the cytokines, Jak-Stat pathway and finally Socs1 induction. Edge and node colors indicate relative flow with darker colors signifying greater flow.

Text mining of the figure suggests these Homo sapiens genes: GIT1, NPAS2, CSNK1E, CLOCK, PER3, PER2, UBE2I, CTNNB1, CSNK1D, CUL1, EP300, RBX1, MDM2, PXN, SUMO3, RARA, SP1, SOCS1, STAT3, STAT5B, STAT1, STAT2, AK3, CXCL2, CR2, CXCR4, CXCL16, CCL4, NFKB1, MYD88, STAP2, HSP90AA1, IRAK1, ARL1, TIRAP, SYK, TRAF3, FADD, TRAK2, BCL2
